Reaction class: C1b-C2b:*-*:C2y+C5a-C2y+C5a; C2x-C1x:*-*:C1x+C2y-C1x+C2y
KEGG reaction class RC03339 (atom-type changes at the reaction centre, the different atoms and the matched atoms)

Substrate-product pairs:
  3-[(4R)-4-Hydroxycyclohexa-1,5-dien-1-yl]-2-oxopropanoate / 3-[(1E,4R)-4-Hydroxycyclohex-2-en-1-ylidene]-2-oxopropanoate

Reactions:
  3-[(4R)-4-Hydroxycyclohexa-1,5-dien-1-yl]-2-oxopropanoate <=> 3-[(1E,4R)-4-Hydroxycyclohex-2-en-1-ylidene]-2-oxopropanoate (R11065)

Pathways:
  Biosynthesis of various antibiotics (rn00998)
  Metabolic pathways (rn01100)
  Biosynthesis of secondary metabolites (rn01110)

Orthologs:
  3-[(4R)-4-hydroxycyclohexa-1,5-dien-1-yl]-2-oxopropanoate isomerase [EC:5.3.3.19] (K19547)
